Alpha-Amyloses (cpd36779) in ModelSEED biochemistry

formula C16H28O10R2, charge 0; SMILES *CC1C(CO)OC(COCC2C(CO)OC(CO*)C(O)C2O)C(O)C1O

Synonyms: alpha-amylose; an alpha-amylose

MetaCyc Alpha-Amyloses

Formed in:
- ADPglucose + 1-4-alpha-D-Glucan <=> ADP + Alpha-Amyloses (rxn41005, EC 2.4.1.242)
Consumed in:
- Amylopectin + Alpha-Amyloses <=> Starch (rxn40630)
- Alpha-Amyloses <=> Amylopectin (rxn46914)